A0A338P6A7
Organism: Mus musculus

Ligands in cell-cell communication lists:
Adam10 (Disintegrin and metalloproteinase domain-containing protein 10): listed by OmniPath ligrecextra; PMID 16239146
Efna1 (Ephrin-A1): listed by OmniPath ligrecextra; stimulation; PMID 8070404, 15114347, 21071413, 9330863, 9576626, 24003208, 22568954, 9195962, 18988627, 11114742, 23331499
Efna2 (Ephrin-A2): listed by OmniPath ligrecextra; PMID 15114347, 24003208, 9751130, 22568954, 11114742, 9330863
Efna3 (Ephrin-A3): listed by OmniPath ligrecextra; stimulation; PMID 15114347, 24003208, 22568954, 11114742, 9330863, 23331499, 9195962, 9267020
Efna4 (Ephrin-A4): listed by OmniPath ligrecextra; stimulation; PMID 15114347, 24003208, 28589441, 8755474, 22568954, 11114742, 23331499, 9195962, 9576626
Efna5 (Ephrin-A5): listed by OmniPath ligrecextra; stimulation; PMID 9195962, 15114347, 9245480, 9330863, 21071413, 33961781, 9751130, 24003208, 22242939, 20697431, 18988627, 9576626, 11114742, 25993310, 23331499, 19823572
Efnb2 (Ephrin-B2): listed by OmniPath ligrecextra; stimulation; PMID 8559144, 23331499, 9195962, 32589946